MUC5AC: pathway-derived functional interactions
Reactome functional interaction network. Organism: Homo sapiens.

- MUC5AC is acted on by [catalysis] A4GNT, B3GNT2, B3GNT3, B3GNT4, B3GNT5, B3GNT6, B3GNT7, B3GNT8, B4GALT5, C1GALT1, C1GALT1C1, CHST4, GALNT1, GALNT10, GALNT11, GALNT12, GALNT13, GALNT14, GALNT15, GALNT2, GALNT3, GALNT4, GALNT5, GALNT6, GALNT7, GALNT8, GALNT9, GCNT1, GCNT3, GCNT4, ST3GAL1, ST3GAL2, ST3GAL3, ST3GAL4, ST6GAL1, ST6GALNAC2, ST6GALNAC4.
- MUC5AC is acted on by [expression control] RARA, SP1, SP3.
- MUC5AC is functionally linked, without direction, to [same complex, shared input] CLEC10A.